NOP2: innate immunity interactions
Curated in InnateDB. Organism: Homo sapiens.

Complex of 37 interactors (physical association). anti tag coimmunoprecipitation, epithelial cell, embryonic kidney cell line, PMID 21903422
EED interacts with NOP2 (physical association). anti bait coimmunoprecipitation, epithelial cell, prostate gland, PMID 24457600; affinity chromatography technology, PMID 24457600
EZH2 interacts with NOP2 (physical association). anti bait coimmunoprecipitation, epithelial cell, prostate gland, PMID 24457600; affinity chromatography technology, PMID 24457600
RNF2 interacts with NOP2 (physical association). anti bait coimmunoprecipitation, epithelial cell, prostate gland, PMID 24457600; affinity chromatography technology, PMID 24457600
SUZ12 interacts with NOP2 (physical association). anti bait coimmunoprecipitation, epithelial cell, prostate gland, PMID 24457600; affinity chromatography technology, PMID 24457600
ZC3H3 interacts with NOP2 (physical association). anti bait coimmunoprecipitation, epithelial cell, embryonic kidney cell line, PMID 26186194